Organism: Caenorhabditis elegans

Components:
mpz-1 (UniProt G5ECZ8)
daf-18 (Phosphatidylinositol 3,4,5-trisphosphate 3-phosphatase and dual-specificity protein phosphatase daf-18, UniProt G5EE01)
arr-1 (Beta-arrestin arr-1, UniProt P51485)

EC: 3.1.3.67
Evidence: biological system reconstruction evidence based on inference from background scientific knowledge used in manual assertion (ECO:0005547)
References: PMID 20207731

Complex: arr-1-mpz-1-daf-18 complex
Complex Portal accession: CPX-3881

Signalling complex that positively regulates the insulin-like daf-2 (Q968Y9) signaling pathway to control the phosphorylation and intracellular localisation of the forkhead transcription factor FOXO/daf-16 (O16850). Formation of the complex probably inhibits the phosphatase activity of PTEN/daf-18 (G5EE01). The complex may play a role in the regulation of lifespan.

Gene Ontology: positive regulation of insulin receptor signaling pathway (GO:0046628); protein phosphatase inhibitor complex (GO:0062049); phosphatase inhibitor activity (GO:0019212)